Reaction: 1,2-Diacyl-3-beta-D-galactosyl-sn-glycerol (n-C16) + Monogalactosyldiacylglycerol (1-(9Z)-octadecenoyl,2-(9Z)-hexadecenoyl, 18:1(9Z)/16:1(9Z)) = Digalactosyl-diacylglycerol(n-C16) + 1,2-Diacyl-sn-glycerol (1-(9Z)-octadecenoyl,2-(9Z)-hexadecenoyl, 18:1(9Z)/16:1(9Z))
Not balanced or not checked.

The same reaction in each source database:
- BiGG: Digalactosyl-diacylglycerol(n-C16) + 1,2-Diacyl-sn-glycerol (1-(9Z)-octadecenoyl,2-(9Z)-hexadecenoyl, 18:1(9Z)/16:1(9Z)) = 1,2-Diacyl-3-beta-D-galactosyl-sn-glycerol (n-C16) + Monogalactosyldiacylglycerol (1-(9Z)-octadecenoyl,2-(9Z)-hexadecenoyl, 18:1(9Z)/16:1(9Z))

Names: Galactolipid galactosyltransferase(16:0/16:0)

Source identifiers: BiGG GGGT_PALM_PALM_5_c
MetaNetX MNXR157738
